Nucleotide biosynthesis

Organism: Homo sapiens
Source: Reactome R-HSA-8956320; GO: nucleobase-containing small molecule biosynthetic process (GO:0034404)

The purine ribonucleotide inosine 5'-monophosphate (IMP) is assembled on 5-phospho-alpha-D-ribose 1-diphosphate (PRPP), with atoms derived from aspartate, glutamine, glycine, N10-formyl-tetrahydrofolate, and carbon dioxide. Although several of the individual reactions in this sequence are reversible, as indicated by the double-headed arrows in the diagram, other irreversible steps drive the pathway in the direction of IMP synthesis in the normal cell. All of these reactions are thus annotated here only in the direction of IMP synthesis. Guanosine 5'-monophosphate (GMP) and adenosine 5'-monophosphate (AMP) are synthesized from IMP (Zalkin & Dixon 1992).
The pyrimidine orotate (orotic acid) is synthesized in a sequence of four reactions, deriving its atoms from glutamine, bicarbonate, and aspartate. A single multifunctional cytosolic enzyme catalyzes the first three of these reactions, while the last one is catalyzed by an enzyme associated with the inner mitochondrial membrane. In two further reactions, catalyzed by a bifunctional cytosolic enzyme, orotate reacts with 1-phosphoribosyl 5-pyrophosphate (PRPP) to yield orotidine 5'-monophosphate, which is decarboxylated to yield uridine 5'-monophosphate (UMP). While several individual reactions in this pathway are reversible, other irreversible reactions drive the pathway in the direction of UMP biosynthesis in the normal cell. All reactions are thus annotated here only in the forward direction.
This pathway has been most extensively analyzed at the genetic and biochemical level in hamster cell lines. All three enzymes have also been purified from human sources, however, and the key features of these reactions have been confirmed from studies of this human material (Jones 1980).
All other pyrimidines are synthesized from UMP. The reactions annotated here, catalyzed by dCMP deaminase and dUTP diphosphatase yield dUMP, which in turn is converted to TMP by thymidylate synthase.
Evidence (PubMed): 1574589, 6105839

Parent pathway: Nucleotide metabolism
Contains the pathways:
- Pyrimidine biosynthesis
- Purine ribonucleoside monophosphate biosynthesis

Members (sub-pathways included) (14): ADSL, ADSS1, ADSS2, ATIC, CAD, DHODH, GART, GMPS, IMPDH1, IMPDH2, PAICS, PFAS, PPAT, UMPS